PAFAH1B1 copy number variation
Homo sapiens pathway, WikiPathways WP5409
Classified as: disease pathway; Miller-Dieker lissencephaly syndrome

PAFAH1B1 located on chromosome 17p13.3 (exact position chr17:2496923-2588909, GRCh37, position from Kirov et al. 2014 10.1016/j.biopsych.2013.07.022) is responsible for the rare genetic disorder Miller-Dieker syndrome (MIM # 247200). The most common symptom is lisencephaly causing severe intellectual disability, cardiac and facial dysmorphic features. The protein is part of the type I platelet-activating factor acetylhydrolase and involved in stabilising dynein binding to microtubules.

How the pathway is wired (the order is not curated; it follows the arrows of the diagram):
1. PAFAH1B1 binds NDEL1 (PMID 12796778, 11163260)
2. PAFAH1B1 binds PAFAH1B3:PAFAH1B2:PAFAH1B1 complex (PMID 10727864)
3. PAFAH1B1 stimulates DYNC1H1 (PMID 11889140)
4. PAFAH1B1 stimulates VLDLR (PMID 17330141)
5. PAFAH1B1 stimulates CLIP1 (PMID 11940666)
6. PAFAH1B1 binds NUDC (PMID 9601647)
7. PAFAH1B1 binds DCX (PMID 11001923)
8. NDEL1 binds DYNC1H1 (PMID 11163260)
9. DYNC1H1 binds TUBA1A (stimulated by CLIP1; PMID 11940666)
10. PAFAH1B3:PAFAH1B2:PAFAH1B1 complex stimulates Platelet-activating factor
11. VLDLR stimulates RELN (PMID 17330141)
12. NUDC binds TUBA1A (PMID 9601647)
13. DCX binds TUBA1A (PMID 11001923)

Members (11): PAFAH1B3, PAFAH1B2, DYNC1H1, RELN, CLIP1, DCX, NUDC, TUBA1A, NDEL1, PAFAH1B1, VLDLR

Compounds: Platelet-activating factor

Diagram labels: Type I platelet-activating factor acetylhydrolase
References:
- Coquelle FM et al. (2002) LIS1, CLIP-170's key to the dynein/dynactin pathway. Mol Cell Biol. PMID 11940666
- Morris SM et al. (1998) The lissencephaly gene product Lis1, a protein involved in neuronal migration, interacts with a nuclear movement protein, NudC. Curr Biol. PMID 9601647
- Zhang G et al. (2007) The Pafah1b complex interacts with the reelin receptor VLDLR. PLoS One. PMID 17330141
- Niethammer M et al. (2000) NUDEL is a novel Cdk5 substrate that associates with LIS1 and cytoplasmic dynein. Neuron. PMID 11163260
- Caspi M et al. (2000) Interaction between LIS1 and doublecortin, two lissencephaly gene products. Hum Mol Genet. PMID 11001923
- Sweeney KJ et al. (2000) Lissencephaly associated mutations suggest a requirement for the PAFAH1B heterotrimeric complex in brain development. Mech Dev. PMID 10727864
- Tai CY et al. (2002) Role of dynein, dynactin, and CLIP-170 interactions in LIS1 kinetochore function. J Cell Biol. PMID 11889140
- Toyo-oka K et al. (2003) 14-3-3epsilon is important for neuronal migration by binding to NUDEL: a molecular explanation for Miller-Dieker syndrome. Nat Genet. PMID 12796778